CA2
Organism: Homo sapiens
Protein name: Carbonic anhydrase 2

Receptors in cell-cell communication lists:
1. AQP1 (Aquaporin-1): listed by Cellinker (via LIANA)